An enzyme

[Reaction]
* 2 ATP + 2 cob(II)alamin + a reduced flavoprotein = 2 diphosphate + 2 phosphate + 2 adenosylcob(III)alamin + an oxidized flavoprotein (overall reaction)
* (1a) 2 cob(II)alamin + 2 [corrinoid adenosyltransferase] = 2 [corrinoid adenosyltransferase]-cob(II)alamin
* (1b) a reduced flavoprotein + 2 [corrinoid adenosyltransferase]-cob(II)alamin = an oxidized flavoprotein + 2 [corrinoid adenosyltransferase]-cob(I)alamin (spontaneous)
* (1c) 2 ATP + 2 [corrinoid adenosyltransferase]-cob(I)alamin = 2 diphosphate + 2 phosphate + 2 adenosylcob(III)alamin + 2 [corrinoid adenosyltransferase]

[Reactions in KEGG]
* ATP + Cob(I)alamin <=> Triphosphate + Cobamide coenzyme (R01492)
* 2 ATP + 2 Cob(II)alamin + [Reduced NADPH---hemoprotein reductase] <=> 2 Diphosphate + 2 Orthophosphate + 2 Cobamide coenzyme + [Oxidized NADPH---hemoprotein reductase] (R12945)

[Substrates]
* ATP; cob(II)alamin; reduced flavoprotein; [corrinoid adenosyltransferase]; [corrinoid adenosyltransferase]-cob(II)alamin; [corrinoid adenosyltransferase]-cob(I)alamin

[Products]
* diphosphate; phosphate; adenosylcob(III)alamin; oxidized flavoprotein; [corrinoid adenosyltransferase]-cob(II)alamin; [corrinoid adenosyltransferase]-cob(I)alamin (spontaneous); [corrinoid adenosyltransferase]

[Pathways]
* Porphyrin metabolism (map00860)
* Metabolic pathways (map01100)

The enzyme described above: corrinoid adenosyltransferase EutT
EC 2.5.1.154
Class: Transferases > Transferring alkyl or aryl groups, other than methyl groups > Transferring alkyl or aryl groups, other than methyl groups (only sub-subclass identified to date)
Systematic name: ATP:cob(II)alamin Cobeta-adenosyltransferase (diphosphate-forming)
Also called: eutT (gene name)

[Comment]
* The corrinoid adenosylation pathway comprises three steps: (i) reduction of Co(III) within the corrinoid to Co(II) by a one-electron transfer. This can occur non-enzymically in the presence of dihydroflavin nucleotides or reduced flavoproteins [1]. (ii) Co(II) is bound by corrinoid adenosyltransferase, resulting in displacement of the lower axial ligand by an aromatic residue. The reduction potential of the 4-coordinate Co(II) intermediate is raised by ~250 mV compared with the free compound, bringing it to within physiological range. This is followed by a second single-electron transfer from either free dihydroflavins or the reduced flavin cofactor of flavoproteins, resulting in reduction to Co(I) [4]. (iii) the Co(I) conducts a nucleophilic attack on the adenosyl moiety of ATP, resulting in transfer of the deoxyadenosyl group and oxidation of the cobalt atom to Co(III) state. Three types of corrinoid adenosyltransferases, not related by sequence, have been described. In the anaerobic bacterium Salmonella enterica they are encoded by the cobA gene (a housekeeping enzyme involved in both the de novo biosynthesis and the salvage of adenosylcobalamin), the pduO gene (involved in (S)-propane-1,2-diol utilization), and the eutT gene (involved in ethanolamine utilization). The first two types, which produce triphosphate, are classified as EC 2.5.1.17, corrinoid adenosyltransferase, while the EutT type hydrolyses triphosphate to diphosphate and phosphate during catalysis and is thus classified separately.

[Orthologs]
* ethanolamine utilization cobalamin adenosyltransferase (eutT, K04032): E. coli eutT

[History]
* EC 2.5.1.154 created 2021

[References]
* Fonseca MV and Escalante-Semerena JC. Reduction of Cob(III)alamin to Cob(II)alamin in Salmonella enterica serovar typhimurium LT2. J Bacteriol 182:4304-9 (2000) PMID:10894741
* Sheppard DE et al. Evidence that a B12-adenosyl transferase is encoded within the ethanolamine operon of Salmonella enterica. J Bacteriol 186:7635-44 (2004) PMID:15516577
* Buan NR and Escalante-Semerena JC. Purification and initial biochemical characterization of ATP:Cob(I)alamin adenosyltransferase (EutT) enzyme of Salmonella enterica. J Biol Chem 281:16971-16977 (2006) PMID:16636051
* Mera PE and Escalante-Semerena JC. Dihydroflavin-driven adenosylation of 4-coordinate Co(II) corrinoids: are cobalamin reductases enzymes or electron transfer proteins? J Biol Chem 285:2911-7 (2010) PMID:19933577
* Moore TC et al. the Eutt enzyme of Salmonella enterica is a unique ATP:Cob(I)alamin adenosyltransferase metalloprotein that requires ferrous ions for maximal activity. J Bacteriol 196:903-10 (2014) PMID:24336938
